ILV3, dihydroxy-acid dehydratase ILV3 (Saccharomyces cerevisiae S288c)
============================================================

Lipid-related gene in the LIPID MAPS Proteome Database (LMP006838). Gene ID 853473. UniProt P39522.

Synonyms: -
EC Number: 4.2.1.9
Catalytic Activity: 2,3-dihydroxy-3-methylbutanoate = 3-methyl-2- oxobutanoate + H(2)O.
Cofactor: Name=[4Fe-4S] cluster; Xref=ChEBI:CHEBI:49883; Evidence={ECO:0000305}; Note=Binds 1 [4Fe-4S] cluster. {ECO:0000305};
Cofactor: Name=[4Fe-4S] cluster; Xref=ChEBI:CHEBI:49883; Evidence= ; Note=Binds 1 [4Fe-4S] cluster. ;
Pathway: Amino-acid biosynthesis; L-isoleucine biosynthesis; L- isoleucine from 2-oxobutanoate: step 3/4.
Pathway: Amino-acid biosynthesis; L-valine biosynthesis; L-valine from pyruvate: step 3/4.
Similarity: Belongs to the IlvD/Edd family
Similarity: Belongs to the IlvD/Edd family. {ECO:0000305}.
Subcellular Location: Mitochondrion.
Subunit: Homodimer.
KEGG pathways: 2-Oxocarboxylic acid metabolism; Biosynthesis of amino acids; Biosynthesis of secondary metabolites; Isoleucine biosynthesis, threonine => 2-oxobutanoate => isoleucine; Metabolic pathways; Pantothenate and CoA biosynthesis; Valine/isoleucine biosynthesis, pyruvate => valine / 2-oxobutanoate => isoleucine; Valine, leucine and isoleucine biosynthesis
BioCyc pathways: isoleucine biosynthesis; superpathway of leucine, valine, and isoleucine biosynthesis; valine biosynthesis
GO function: 4 iron, 4 sulfur cluster binding (IEA); dihydroxy-acid dehydratase activity (IMP); metal ion binding (IEA)
GO process: branched-chain amino acid biosynthetic process (IMP); isoleucine biosynthetic process (IEA); valine biosynthetic process (IEA)
GO component: mitochondrion (IEA)
Domains: Aconitase/3-isopropylmalate dehydratase, swivel; DiOHA_6PGluconate_deHydtase; DiOHA_6PGluconate_deHydtase_CS; DihydroxyA_deHydtase